FOXO4: pathway-derived functional interactions
Reactome functional interaction network. Organism: Homo sapiens.

FOXO4 acts on [activation, same complex, shared input] FOXG1.
FOXO4 is acted on by [activation, catalysis] AKT1.
FOXO4 is acted on by [activation, same complex, shared input] CREBBP, EP300.
FOXO4 is acted on by [activation, same complex] USP7.
FOXO4 is acted on by [activation] MAPK10, MAPK8, MAPK9, RAN, XPO1.
FOXO4 is acted on by [catalysis, shared input] TXN.
FOXO4 is functionally linked, without direction, to [same complex, same reaction, shared input] SMAD2, SMAD3, SMAD4.
FOXO4 is functionally linked, without direction, to [same complex, shared input] ATXN3, CEBPB, CTNNB1, MEF2C, NKX2-5, SFN, SIRT1, YWHAB, YWHAE, YWHAG, YWHAH, YWHAQ, YWHAZ.
FOXO4 is functionally linked, without direction, to [same reaction] FOXO1, FOXO3, MAPK3.
FOXO4 is inhibited by (-) [inhibition] INS, TXNIP.